CellML model: Na/Ca Exchange in Models for Pancreatic Beta-Cells

Publication: PMID 10388739

This is the original unchecked version of the model imported from the previous CellML model repository, 24-Jan-2006.
Pancreatic beta-cells have been the subject of both experimental and theoretical studies for several decades. One reason for this interest has been the essential role beta-cells play in glucose homeostasis - they are the only source of insulin that most cells require in order to take up and metabolise glucose, and impairment of beta-cell function contributes to diabetes. A major focus of theoretical work has been beta-cell dynamics, especially in the form of bursting electrical activity. The bursts consist of active phases of Ca2+-carrying action potentials alternating with silent phases of repolarisation and are accompanied by oscillations in cytosolic Ca2+, which drive pulses of insulin secretion. Hence [Ca2+]i regulation is of great importance due to its role as a secondary messenger in the stimulus-secretion coupling. Several transport mechanisms at the level of the plasma membrane are involved in this regulation, including L-type Ca2+ channels, Ca2+-ATPases and the Na+/Ca2+ exchange. This antiporter couples the energy released by the influx of Na+ ions down their electrochemical to the efflux of Ca2+ from the cytosol. In pancreatic beta-cells the physiological role of the Na+/Ca2+ remains unclear, but data suggest that it can regulate the burst duration.
In their 1999 study, David Gall and Isabella Susa use mathematical modelling to explore the impact of the activity of this transporter, both on the [Ca2+]i regulation and on the periodic bursting electrical activity. Specifically they tested the hypothesis that the Na+/Ca2+ exchange is able to modulate the plateau fraction, and hence the amount of insulin secreted. Gall and Susa tested this hypothesis by including INa/Ca in three single cell models differing in the identity of the slow variable controlling the bursting electrical activity (see below). In addition, they examined a possible link between Na+/Ca2+ exchange activity and glucose metabolism, finding that Na+/Ca2+ exchange can provide a physiological mechanism to increase the plateau fraction as the glucose concentration is raised. The mathematical models have been translated into CellML descriptions which can be downloaded in various formats as described in .
The complete original paper reference is cited below:
Effect of Na/Ca Exchange on Plateau Fraction and [Ca2+]i in Models for Bursting in Pancreatic Beta-Cells, David Gall and Isabella Susa, 1999, Biophysical Journal , 77, 45-53. (Full text and PDF versions of the article are available for Journal Members on the Biophysical Journal website.) PubMed ID: 10388739

Component membrane
  values: Cm = 5310 femtoF
  d(V)/dtime = (-(i_K + i_Ca + i_slow + i_Na_Ca)) / Cm
Component rapidly_activating_K_current
  values: V_K = -75 millivolt, g_K = 2700 picoS
  i_K = g_K * n * (V - V_K)
Component rapidly_activating_K_current_n_gate
  values: lamda = 1, tau_n = 20 millisecond, V_n = -16 millivolt, S_n = 5.6 millivolt, V_ = -75 millivolt
  d(n)/dtime = lamda * (n_infinity - n) / tau_n
  n_infinity = 1 / (1 + exp((V_n - V) / S_n))
Component calcium_current
  values: V_Ca = 25 millivolt, g_Ca = 1000 picoS
  i_Ca = g_Ca * m_infinity * (V - V_Ca)
Component calcium_current_m_gate
  values: V_m = -20 millivolt, S_m = 12 millivolt
  m_infinity = 1 / (1 + exp((V_m - V) / S_m))
Component slow_K_current
  values: g_s = 200 picoS
  i_slow = g_s * s * (V - V_K)
Component slow_K_current_s_gate
  values: tau_s = 12000 millisecond, V_s = -52 millivolt, S_s = 10 millivolt, R_s = 0.58
  d(s)/dtime = (S_V_R_s - s) / tau_s
  S_V_R_s = s_infinity + R_s
  s_infinity = 1 / (1 + exp((V_s - V) / S_s))
Component Na_Ca_exchanger_current
  values: g_Na_Ca = 350 picoS, K_1_2 = 1.5 micromolar, RT_F = 26.54 millivolt, nH = 5
  i_Na_Ca = g_Na_Ca * Ca_i^nH / ((K_1_2^nH + Ca_i^nH) * (V - V_Na_Ca))
  V_Na_Ca = RT_F * 3 * ln(Na_o / Na_i - ln(Ca_o / Ca_i))
Component ionic_concentrations
  values: Ca_o = 2600 micromolar, Na_i = 10 millimolar, Na_o = 140 millimolar, f = 0.02, k_Ca = 0.64 per millisecond, k_rel = 0.0006 per millisecond, k_pump = 0.2 per millisecond, alpha = 6e-05 mole per microlitre coulomb
  d(Ca_i)/dtime = f * ((-alpha) * (i_Ca - 2 * i_Na_Ca) - k_Ca * Ca_i) + k_rel * (Ca_ret - Ca_i) - k_pump * Ca_i
  d(Ca_ret)/dtime = (-k_rel) * (Ca_ret - Ca_i) + k_pump * Ca_i